Pyrimidine deprivation
COVID-19 Disease Map. Organism: Homo sapiens.

Author: Zsolt Bocskei, Sanofi R and D, France Franck Augé, Sanofi R and D, France Anna Niarakis, University of Évry Val d'Essonne, Évry, France Description: Pyrimidine deprivation and immune response related to human coronavirus infection

Reactions and influences:
1. uridine [extracellular region] => uridine [pulmonary endothelial cell]
2. uridine [pulmonary endothelial cell] => UMP [pulmonary endothelial cell] (catalysed by UCK2 [pulmonary endothelial cell]; PMID 15130468)
3. UMP [pulmonary endothelial cell] => UDP [pulmonary endothelial cell] (catalysed by CMPK1 [pulmonary endothelial cell]; PMID 10462544)
4. UDP [pulmonary endothelial cell] => dUDP [pulmonary endothelial cell] (catalysed by MRE11:RAD50:ds DNA (2xRRM1:2xRRM2) [pulmonary endothelial cell]; PMID 24809024)
5. UDP [pulmonary endothelial cell] => UTP [pulmonary endothelial cell] (catalysed by NME1 [pulmonary endothelial cell]; PMID 28458037)
6. dUDP [pulmonary endothelial cell] => dUTP [pulmonary endothelial cell] (catalysed by NME1 [pulmonary endothelial cell]; PMID 17827303)
7. dUTP [pulmonary endothelial cell] => dUMP [pulmonary endothelial cell] (catalysed by DUT [pulmonary endothelial cell]; PMID 18837522)
8. dUMP [pulmonary endothelial cell] => dTMP [pulmonary endothelial cell] (catalysed by TYMS [pulmonary endothelial cell]; PMID 3099389)
9. dTMP [pulmonary endothelial cell] => dTDP [pulmonary endothelial cell] (catalysed by DTYMK [pulmonary endothelial cell]; PMID 8024690)
10. dTDP [pulmonary endothelial cell] => dTTP [pulmonary endothelial cell]
11. dsDNA [pulmonary endothelial cell] + dTTP [pulmonary endothelial cell] => DTNA gene [pulmonary endothelial cell] (catalysed by DNA biosynthesis [pulmonary endothelial cell]; inhibited by virus replication [pulmonary endothelial cell])
12. UTP [pulmonary endothelial cell] => CTP [pulmonary endothelial cell] (catalysed by CTPS1 [pulmonary endothelial cell]; PMID 5411547)
13. CTP [pulmonary endothelial cell] triggers RTC and transcription pw [pulmonary endothelial cell] (PMID 32531208)
14. RTC and transcription pw [pulmonary endothelial cell] triggers RNA biosynthesis [pulmonary endothelial cell] (PMID 32531208)
15. cytidine [extracellular region] => cytidine [pulmonary endothelial cell]
16. cytidine [pulmonary endothelial cell] => CMP [pulmonary endothelial cell] (catalysed by UCK2 [pulmonary endothelial cell]; PMID 15130468)
17. cytidine [pulmonary endothelial cell] => uridine [pulmonary endothelial cell] (catalysed by CDA [pulmonary endothelial cell]; PMID 7923172, 15689149)
18. CMP [pulmonary endothelial cell] => CDP [pulmonary endothelial cell] (catalysed by CMPK1 [pulmonary endothelial cell]; PMID 10462544)
19. CDP [pulmonary endothelial cell] => dCDP [pulmonary endothelial cell] (catalysed by MRE11:RAD50:ds DNA (2xRRM1:2xRRM2) [pulmonary endothelial cell]; PMID 24809024)
20. CDP [pulmonary endothelial cell] => CTP [pulmonary endothelial cell] (catalysed by NME1 [pulmonary endothelial cell]; PMID 28458037)
21. dCDP [pulmonary endothelial cell] => dCTP [pulmonary endothelial cell] (catalysed by NME1 [pulmonary endothelial cell]; PMID 17827303)
22. dCTP [pulmonary endothelial cell] => dCMP [pulmonary endothelial cell] (catalysed by DCTPP1 [pulmonary endothelial cell]; PMID 13788541)
23. dCMP [pulmonary endothelial cell] => dUMP [pulmonary endothelial cell] (catalysed by DCTD [pulmonary endothelial cell])
24. orotidine 5'-monophosphate [pulmonary endothelial cell] => UMP [pulmonary endothelial cell] + CO2 [pulmonary endothelial cell] (catalysed by 2xUMPS [pulmonary endothelial cell]; https://identifiers.org/reactome:R-HSA-15869)
25. orotate [pulmonary endothelial cell] + PRPP [pulmonary endothelial cell] => orotidine 5'-monophosphate [pulmonary endothelial cell] + PPi [pulmonary endothelial cell] (catalysed by 2xUMPS [pulmonary endothelial cell]; https://identifiers.org/reactome:R-HSA-15869)
26. IRF3 [endolysosome] => 2xIRF3 {phosphorylated at S396} [pulmonary endothelial cell] (catalysed by STING:TBK1 (TBK1:2xSTING1 {phosphorylated at S366}) [endolysosome]; PMID 22394562, 25636800)
27. NFkB (RELA:NFKB1) [pulmonary endothelial cell] + 2xIRF3 {phosphorylated at S396} [pulmonary endothelial cell] => IFNB1 expression complex (NFkB (NFKB1:RELA):2xIRF3 {phosphorylated at S396}) [nucleus]
28. IFNB1 gene [nucleus] => IFNB1 mRNA [nucleus] (stimulated by IFNB1 expression complex (NFkB (NFKB1:RELA):2xIRF3 {phosphorylated at S396}) [nucleus]; PMID 20610653)
29. IFNA1 gene [nucleus] => IFNA1 mRNA [nucleus] (stimulated by IFNB1 expression complex (NFkB (NFKB1:RELA):2xIRF3 {phosphorylated at S396}) [nucleus]; PMID 16979567)
30. IFNB1 mRNA [nucleus] => IFNB1 [pulmonary endothelial cell]
31. IFNB1 [pulmonary endothelial cell] => IFNB1 [extracellular region]
32. IFNB1 [extracellular region] triggers HCoVs Type I Ifn signalling (WP4868) [extracellular region]
33. IFNB1 [extracellular region] triggers HCoVs IFN induction (WP4880) [extracellular region]
34. IFNB1 [extracellular region] triggers Interferon 1 pathway [extracellular region]
35. IFNA1 mRNA [nucleus] => IFNA1 [pulmonary endothelial cell]
36. IFNA1 [pulmonary endothelial cell] => IFNA1 [extracellular region]
37. IFNA1 [extracellular region] triggers HCoVs IFN induction (WP4880) [extracellular region]
38. IFNA1 [extracellular region] triggers HCoVs Type I Ifn signalling (WP4868) [extracellular region]
39. IFNA1 [extracellular region] triggers Interferon 1 pathway [extracellular region]
40. (S)-dihydroorotate [pulmonary endothelial cell] + CoQ [mitochondrion] => orotate [pulmonary endothelial cell] + QH2 [mitochondrion] (catalysed by DHODH [mitochondrion]; inhibited by P1788 [pulmonary endothelial cell], Teriflunomide [pulmonary endothelial cell]; https://identifiers.org/reactome:R-HSA-15869)
41. Teriflunomide [pulmonary endothelial cell] triggers DNA damage [pulmonary endothelial cell] (PMID 29221122)
42. (synthesis) => dsDNA [pulmonary endothelial cell] (stimulated by DNA damage [pulmonary endothelial cell])
43. dsDNA [pulmonary endothelial cell] + GALNS [pulmonary endothelial cell] => cGAS:dsDNA (GALNS:dsDNA) [pulmonary endothelial cell] (association)
44. dsDNA [pulmonary endothelial cell] + 2xMRE11 [pulmonary endothelial cell] => 2xMRE11:dsDNA [pulmonary endothelial cell] (association; PMID 23388631)
45. ATP [pulmonary endothelial cell] + GTP [pulmonary endothelial cell] => cGAMP [pulmonary endothelial cell] (association; catalysed by cGAS:dsDNA (GALNS:dsDNA) [pulmonary endothelial cell]; PMID 29622565)
46. cGAMP [pulmonary endothelial cell] + 2xSTING1 [endoplasmic reticulum] => cGAMP:STING (cGAMP:2xSTING1) [endoplasmic reticulum] (association)
47. cGAMP:STING (cGAMP:2xSTING1) [endoplasmic reticulum] => cGAMP:STING (cGAMP:2xSTING1) [Golgi apparatus] (PMID 27324217)
48. cGAMP:STING (cGAMP:2xSTING1) [endoplasmic reticulum] => cGAMP:STING (cGAMP:2xSTING1) [COPII-coated vesicle] (catalysed by SAR1A [endoplasmic reticulum])
49. TBK1 [Golgi apparatus] + cGAMP:STING (cGAMP:2xSTING1) [Golgi apparatus] => STING:TBK1 (TBK1:2xSTING1 {phosphorylated at S366}) [Golgi apparatus] (association)
50. STING:TBK1 (TBK1:2xSTING1 {phosphorylated at S366}) [Golgi apparatus] => STING:TBK1 (TBK1:2xSTING1 {phosphorylated at S366}) [endolysosome] (PMID 30842662, 29241549)
51. cGAMP:STING (cGAMP:2xSTING1) [COPII-coated vesicle] => cGAMP:STING (cGAMP:2xSTING1) [endoplasmic reticulum-Golgi intermediate compartment] (PMID 29241549)
52. cGAMP:STING (cGAMP:2xSTING1) [endoplasmic reticulum-Golgi intermediate compartment] + MAP1LC3A [pulmonary endothelial cell] => cGAMP:STING:LC3 (MAP1LC3A:cGAMP:2xSTING1) [autophagosome] (association; catalysed by WIPI2 [pulmonary endothelial cell]; PMID 30842662)
53. cGAMP:STING:LC3 (MAP1LC3A:cGAMP:2xSTING1) [autophagosome] triggers HCoVs autophagy (WP4863) [pulmonary endothelial cell]
54. 2xRAD50 [pulmonary endothelial cell] + 2xMRE11:dsDNA [pulmonary endothelial cell] => MRE11:RAD50:DNA (2xRAD50:dsDNA:2xMRE11) [pulmonary endothelial cell] (association)
55. MRE11:RAD50:DNA (2xRAD50:dsDNA:2xMRE11) [pulmonary endothelial cell] => MRE11:RAD50:DNA (2xRAD50:2xMRE11:dsDNA) [endoplasmic reticulum] (PMID 23388631)
56. 2xSTING1 [endoplasmic reticulum] => 2xSTING1 [Golgi apparatus] (catalysed by MRE11:RAD50:DNA (2xRAD50:2xMRE11:dsDNA) [endoplasmic reticulum]; PMID 23388631)
57. TBK1 [Golgi apparatus] + 2xSTING1 [Golgi apparatus] => STING:TBK1 (TBK1:2xSTING1 {phosphorylated at S366}) [Golgi apparatus] (association; PMID 25636800)
58. NFkB (NFKB1:RELA) [endolysosome] => NFkB (RELA:NFKB1) [pulmonary endothelial cell] (PMID 28579255)
59. L-Gln [pulmonary endothelial cell] + HCO3_minus [pulmonary endothelial cell] + H2O [pulmonary endothelial cell] + ATP [pulmonary endothelial cell] => CAP [pulmonary endothelial cell] + L-Glu [pulmonary endothelial cell] + ADP [pulmonary endothelial cell] + Pi [pulmonary endothelial cell] (catalysed by CAD [pulmonary endothelial cell]; https://identifiers.org/reactome:R-HSA-73577.6)
60. CAP [pulmonary endothelial cell] + L-Asp [pulmonary endothelial cell] => N-carbamoyl-L-aspartate [pulmonary endothelial cell] + Pi [pulmonary endothelial cell] (catalysed by CAD [pulmonary endothelial cell]; https://identifiers.org/reactome:R-HSA-15869)
61. N-carbamoyl-L-aspartate [pulmonary endothelial cell] + H_plus [pulmonary endothelial cell] => (S)-dihydroorotate [pulmonary endothelial cell] + H2O [pulmonary endothelial cell] (catalysed by CAD [pulmonary endothelial cell]; https://identifiers.org/reactome:R-HSA-15869)

Genes: MAP1LC3A, GALNS, MRE11, TBK1, RAD50, RRM1, RRM2, STING1, NFKB1, RELA, IRF3, WIPI2, IFNA1, CDA, UCK2, CMPK1, SAR1A, UMPS, IFNB1, CAD, CTPS1, DTNA, NME1, TYMS, DTYMK, DCTPP1, DUT, DCTD, DHODH

Small molecules and drugs: cGAMP, dsDNA, cytidine, H2O, UMP, dCDP, UDP, dTMP, (S)-dihydroorotate, ADP, ATP, dUMP, N-carbamoyl-L-aspartate, CMP, CDP, HCO3_minus, CoQ, dTDP, UTP, dTTP, uridine, L-Glu, P1788, dCTP, PRPP, GTP, Teriflunomide, QH2, orotidine 5'-monophosphate, dUTP, orotate, CO2, CTP, L-Gln, dUDP, Pi, L-Asp, CAP, dCMP, H_plus, PPi

Outcomes and processes: RNA biosynthesis, virus replication, DNA biosynthesis, DNA damage, Interferon 1 pathway, HCoVs autophagy (WP4863), RTC and transcription pw, HCoVs Type I Ifn signalling (WP4868), HCoVs IFN induction (WP4880)